(E)-2-((N-methylformamido) methylene)succinate (cpd38103) in ModelSEED biochemistry

formula C7H7NO5, charge -2; SMILES CN(C=O)/C=C(\CC(=O)[O-])C(=O)[O-]; InChIKey KAJVKDPSEUVDTF-HWKANZROSA-L

ChEBI 141414

Formed in:
- H2O + NAD + (Z)-2-((N-methylformamido)methylene)-5-hydroxybutanolactone => NADH + 3 H+ + (E)-2-((N-methylformamido) methylene)succinate (rxn54181)
Consumed in:
- 2 H2O + H+ + (E)-2-((N-methylformamido) methylene)succinate => CO2 + Formate + Methanamine + 4-Oxobutanoate (rxn54204)